MNXR119687: holo-[acyl-carrier-protein] synthase

Reaction: adenosine 3',5'-bisphosphate (MNXM1103458) + a holo-[EntF L-seryl-carrier protein] (MNXM147418) + H(+) (MNXM1) = an apo-[EntF L-seryl-carrier protein] (MNXM148908) + CoA (MNXM727276)
Mass and charge balanced.
Compounds:
- adenosine 3',5'-bisphosphate (MNXM1103458; chebi:58343), C10H11N5O10P2, charge -4, SMILES NC1=NC=NC2=C1N=CN2[C@@H]1O[C@H](COP(=O)([O-])[O-])[C@@H](OP(=O)([O-])[O-])[C@H]1O
- a holo-[EntF L-seryl-carrier protein] (MNXM147418; metacycM:Holo-EntF), C14H25N3O8PS*2, charge -1, SMILES [*]N[C@@H](COP(=O)([O-])OCC(C)(C)[C@@H](O)C(=O)NCCC(=O)NCCS)C([*])=O
- H(+) (MNXM1; mnx:PROTON), H, charge 1, SMILES [H+]
- an apo-[EntF L-seryl-carrier protein] (MNXM148908; metacycM:Apo-EntF), C3H5NO2*2, charge 0, SMILES [*]N[C@@H](CO)C([*])=O
- CoA (MNXM727276; chebi:57287), C21H32N7O16P3S, charge -4, SMILES CC(C)(COP(=O)([O-])OP(=O)([O-])OC[C@H]1O[C@@H](N2C=NC3=C2N=CN=C3N)[C@H](O)[C@@H]1OP(=O)([O-])[O-])[C@@H](O)C(=O)NCCC(=O)NCCS
EC numbers: 2.7.8.7 (holo-[acyl-carrier-protein] synthase)

The same reaction in each source database:
- MetaCyc RXN-15889: an apo-[EntF L-seryl-carrier protein] + coenzyme A => a holo-[EntF L-seryl-carrier protein] + adenosine 3',5'-bisphosphate + H+
